L-arginine biosynthesis in Nitrosospira multiformis (strain ATCC 25196 / NCIMB 11849 / C 71)

Class: Amino-acid biosynthesis

Sub-pathway: L-arginine from L-ornithine and carbamoyl phosphate
Step 2 of 3: Argininosuccinate synthase, gene argG (Nmul_A1043), UniProt Q2YA75, EC 6.3.4.5
  L-citrulline + L-aspartate + ATP = 2-(N(omega)-L-arginino)succinate + AMP + diphosphate + H(+) [RHEA:10932]
  Location: Cytoplasm
  Evidence for the pathway: by sequence model
Step 3 of 3: Argininosuccinate lyase, gene argH (Nmul_A2328), UniProt Q2Y6K2, EC 4.3.2.1
  2-(N(omega)-L-arginino)succinate = fumarate + L-arginine [RHEA:24020]
  Location: Cytoplasm
  Evidence for the pathway: by sequence model

Sub-pathway: N(2)-acetyl-L-ornithine from L-glutamate
Step 2 of 4: Acetylglutamate kinase, gene argB (Nmul_A1116), UniProt Q2YA02, EC 2.7.2.8
  N-acetyl-L-glutamate + ATP = N-acetyl-L-glutamyl 5-phosphate + ADP [RHEA:14629]
  Location: Cytoplasm
  Evidence for the pathway: by sequence model
Step 3 of 4: N-acetyl-gamma-glutamyl-phosphate reductase, gene argC (Nmul_A0559), UniProt Q2YBK4, EC 1.2.1.38
  N-acetyl-L-glutamate 5-semialdehyde + phosphate + NADP(+) = N-acetyl-L-glutamyl 5-phosphate + NADPH + H(+) [RHEA:21588]
  Location: Cytoplasm
  Function: Catalyzes the NADPH-dependent reduction of N-acetyl-5-glutamyl phosphate to yield N-acetyl-L-glutamate 5-semialdehyde.
  Evidence for the pathway: by sequence model
